Kinetic measurements of one enzymatic reaction
Rattus norvegicus: sterol 14alpha-demethylase (EC 1.14.14.154), Cyp51a1 (Q64654). Source: Purification and characterization of rat sterol 14-demethylase P450 (CYP51) expressed in Escherichia coli (PMID 10544287).
  forward direction

Reaction: 3 H+ + 3 NADPH + 3 O2 + 24,25-Dihydrolanosterol <-> 4 H2O + 3 NADP+ + Formate + 4,4-Dimethyl-5alpha-cholesta-8,14-dien-3beta-ol (SABIO-RK)